Type: small molecule
Organism: Homo sapiens

Curated causal relations that act on it:
- SLC4A10 (Sodium-driven chloride bicarbonate exchanger) up-regulates the quantity of [this small molecule] by relocalization.
  Evidence (PMID 23056253; Homo sapiens, neuron): The sodium-driven chloride bicarbonate exchanger NCBE (Slc4a10), a member of the SLC4 family of bicarbonate transporters, uses the transmembrane gradient of sodium to drive cellular net uptake of bicarbonate and to extrude chloride, thereby modulating both intracellular pH (pH(i)) and chloride concentration ([Cl(-)](i)) in neurons.
  Evidence (PMID 26136660; Homo sapiens): Slc4a10 is a Na+-coupled Cl−-HCO3− exchanger, which is expressed in principal and inhibitory neurons as well as in choroid plexus epithelial cells of the brain. In neurons, bicarbonate transport is mainly mediated by members of the SLC4A family of proteins. While the Na+-independent anion-exchanger SLC4A3 lowers the intraneuronal bicarbonate concentration, the Na+-dependent anion exchangers SLC4A8 (NDCBE) and SLC4A10 (NCBE) use the sodium gradient to accumulate bicarbonate in exchange of chloride
- SLC4A8 (Electroneutral sodium bicarbonate exchanger 1) up-regulates the quantity of [this small molecule] by relocalization.
  Evidence (PMID 26136660; Homo sapiens, neuron): Slc4a10 is a Na+-coupled Cl−-HCO3− exchanger, which is expressed in principal and inhibitory neurons as well as in choroid plexus epithelial cells of the brain. In neurons, bicarbonate transport is mainly mediated by members of the SLC4A family of proteins. While the Na+-independent anion-exchanger SLC4A3 lowers the intraneuronal bicarbonate concentration, the Na+-dependent anion exchangers SLC4A8 (NDCBE) and SLC4A10 (NCBE) use the sodium gradient to accumulate bicarbonate in exchange of chloride
- CAD (Multifunctional protein CAD) down-regulates the quantity of [this small molecule] by chemical modification.
  Evidence (PMID 28552578; Homo sapiens): CAD is a 243 kDa polypeptide formed by the fusion of four enzymatic domains that initiate the de novo biosynthesis of pyrimidine nucleotides . The first two domains, glutaminase (GLN) and carbamoyl phosphate synthetase (CPS-II), initiate the pathway, catalyzing the formation of carbamoyl phosphate (CP) from bicarbonate, glutamine, and two ATP molecules. Next, the labile CP is partially channeled to the C-terminal aspartate transcarbamoylase (ATC) domain where it reacts with aspartate to form carbamoyl aspartate. Then, carbamoyl aspartate is condensated to dihydroorotate, the cyclic precursor of the pyrimidine ring, by the dihydroorotase (DHO), a Zn metalloenzyme fused between CPS and ATC domains.
- SLC4A3 (Anion exchange protein 3) down-regulates the quantity of [this small molecule] by relocalization.
  Evidence (PMID 26136660; Homo sapiens, neuron): Slc4a10 is a Na+-coupled Cl−-HCO3− exchanger, which is expressed in principal and inhibitory neurons as well as in choroid plexus epithelial cells of the brain. In neurons, bicarbonate transport is mainly mediated by members of the SLC4A family of proteins. While the Na+-independent anion-exchanger SLC4A3 lowers the intraneuronal bicarbonate concentration, the Na+-dependent anion exchangers SLC4A8 (NDCBE) and SLC4A10 (NCBE) use the sodium gradient to accumulate bicarbonate in exchange of chloride

Regulated entity: hydrogencarbonate
Identifier: CHEBI:17544